Organism: Saccharomyces cerevisiae S288C
Source: Gene Ontology annotations (SGD)

Targets (1):
- GRX4 (S000000976), monothiol glutaredoxin GRX4: target of protein serine/threonine kinase activity, direct assay, PMID 14519092; target of protein serine/threonine kinase activity, mutant phenotype, PMID 14519092

Protein: BUD32
Regulator gene: S000003494, serine/threonine protein kinase BUD32
